Pathway figure: Chemical Compounds of Berry-Derived Polyphenols and Their Effects on Gut Microbiota, Inflammation, and Cancer
Paper: Chemical Compounds of Berry-Derived Polyphenols and Their Effects on Gut Microbiota, Inflammation, and Cancer. Abdelhakim Bouyahya, et al. Molecules. 2022 May;27(10):3286. PMC9146061, F4

Caption: Mechanisms of CRC inhibition by berry polyphenols. MDSC: myeloid-derived suppressor cells; RNI: reactive nitrogen intermediates; LOH: loss of heterozygosity; MSI: microsatellite instability. Berry polyphenols target tumor cells by inhibiting NF-kB and related pathways, COX-2, iNOS, and the Bcl-2/Bax ratio. They affect the tumor microenvironment by inhibiting proinflammatory cytokine release (TNF-c, IL-1, IL-6 and IL-10, GM-CSF, and IL-8), T-cell proliferation and MDSC activity, and causing a decrease in macrophage and neutrophils infiltrated. Berry polyphenols also inhibit aneuploidy by reducing LOH and suppressing the expression of DNMT, DNMT, CDKN2A, SFRP2, SFRPS, and WIF1 in the Wnt pathway.
